# S-adenosyl-L-methionine:chavicol O-methyltransferase
KEGG reaction R10251

## Equation
Chavicol + S-Adenosyl-L-methionine <=> Estragole + S-Adenosyl-L-homocysteine

## Compounds
* S-Adenosyl-L-methionine (C00019, C15H22N6O5S)
* S-Adenosyl-L-homocysteine (C00021, C14H20N6O5S)
* Estragole (C10452, C10H12O)
* Chavicol (C16930, C9H10O)

## Substrate-product pairs
* S-Adenosyl-L-methionine / S-Adenosyl-L-homocysteine (RC00003)
* Estragole / Chavicol (RC00392)

## Pathways
* Phenylpropanoid biosynthesis (map00940)
* Biosynthesis of secondary metabolites (map01110)

## Enzymes
* (iso)eugenol O-methyltransferase (EC 2.1.1.146)

## Orthologs
* eugenol/chavicol O-methyltransferase (EOMT1, CVOMT1, K17058)
